D-arabinose degradation II

Source: MetaCyc pathway diagram

Processes:
1. D-arabinopyranose <=> D-ribulose
   catalysed by: FucI (needs or is activated by Mn2+, Co2+) (inhibited by galactitol, Cd2+, L-arabinitol, D-ribitol); FucI (needs or is activated by Mn2+) (inhibited by L-arabinitol, D-ribitol, Cd2+, galactitol)
2. ATP + D-ribulose => H+ + ADP + D-ribulose 1-phosphate
   catalysed by: FucK
3. D-ribulose 1-phosphate <=> glycolaldehyde + DHAP
   catalysed by: FucA (needs or is activated by Zn2+) (inhibited by phosphoglycolohydroxamate)
4. H2O + NAD+ + glycolaldehyde => NADH + 2 H+ + glycolate
   catalysed by: AldA (inhibited by glycolaldehyde, Zn2+)

Identifier: DARABCATK12-PWY
